13,14-dihydro-15-ketoprostaglandin D2
Rattus norvegicus, Comparative Toxicogenomics Database, MeSH C034832

Interactions in context:
- 13,14-dihydro-15-ketoprostaglandin D2 binds to and results in increased activity of PTGDR2 protein (PMID 15528449)
